Pathway figure: Major cholesterol metabolism pathways in the liver
Paper: Intrauterine growth restriction combined with a maternal high‐fat diet increases hepatic cholesterol and low‐density lipoprotein receptor activity in rats. Erin K. Zinkhan, et al. Physiol Rep. 2016 Jul;4(13):e12862. PMC4945843, F1
Candidate Homo sapiens genes, from OCR of the figure and alias matching: LDLR, ABCG1, ABCA1, FASN, CYP7A1, HMGCR

Caption: Schematic of major cholesterol metabolism pathways in the liver. The first pathway is LDL uptake from the blood via Ldlr. The second pathway is HDL export to the blood via Abcg1 and Abca1. The third pathway is VLDL export to the blood via Fasn, Acc, and Mtp. The fourth pathway is cholesterol catabolism to bile acids via Lxrα and Cyp7a1. The fifth pathway is de novo synthesis of cholesterol via Srebp 2 and Hmgcr. LDL, low‐density lipoprotein; HDL, high‐density lipoprotein; VLDL, very low‐density lipoprotein.
